Organism: Clostridium scindens ATCC 35704
Source: RegPrecise 3
Regulator type: RNA regulatory element
Size: 2 genes in 1 operons
Method: comparative genomics reconstruction; positions are relative to the first gene's start codon

Regulated operons:
Operon cysE-cysS
  Element: AAAAGACGCTGAACG... at -305 (score 102)
  cysE (CLOSCI_01225): Serine acetyltransferase (EC 2.3.1.30)
  cysS (CLOSCI_01226): Cysteinyl-tRNA synthetase (EC 6.1.1.16)

Regulon: T-box(Cys) regulon
Biological process: Amino acid metabolism
Effector: Cys-tRNA
Regulator family: RF00230
Regulog: T-box(Cys) - Clostridiaceae
